MNXR156461: Exchange of 2,5-Dihydroxybenzoate

Reaction: 2,5-dihydroxybenzoate [side 1] = 2,5-dihydroxybenzoate [side 2]
Mass and charge balanced. Transport between compartments.
Compounds:
- 2,5-dihydroxybenzoate (MNXM850; chebi:58044), C7H5O4, charge -1, SMILES O=C([O-])C1=C(O)C=CC(O)=C1

The same reaction in each source database:
- BiGG EX_HC00460_e (Exchange of 2,5-Dihydroxybenzoate): 2,5-dihydroxybenzoate [model boundary] = 2,5-dihydroxybenzoate [extracellular]
- BiGG HC00460te (2, 5-Dihydroxybenzoate Diffusion, Cytosol): 2,5-dihydroxybenzoate [extracellular] = 2,5-dihydroxybenzoate [cytosol]
- VMH HC00460te: 2,5-dihydroxybenzoate [cytosol] => 2,5-dihydroxybenzoate [extracellular]
